A biochemical reaction

[Equation]
ATP + 1D-1-Guanidino-3-amino-1,3-dideoxy-scyllo-inositol <=> ADP + N1-Amidinostreptamine 6-phosphate

[Compounds]
ATP (C00002, C10H16N5O13P3)
ADP (C00008, C10H15N5O10P2)
1D-1-Guanidino-3-amino-1,3-dideoxy-scyllo-inositol (C01298, C7H16N4O4)
N1-Amidinostreptamine 6-phosphate (C11351, C7H17N4O7P)

[Substrate-product pairs]
ATP / ADP (RC00002)
1D-1-Guanidino-3-amino-1,3-dideoxy-scyllo-inositol / N1-Amidinostreptamine 6-phosphate (RC00078)

[Pathways]
Streptomycin biosynthesis (map00521)
Biosynthesis of secondary metabolites (map01110)

The reaction described above: ATP:1D-1-guanidino-3-amino-1,3-dideoxy-scyllo-inositol 6-phosphotransferase
KEGG reaction R08844

[Enzymes]
(EC 2.7.1.-)

[Comment]
enzyme not yet characterized
